MNXR132583: trypanothione synthase

Reaction: spermidine (MNXM124) + Enzyme-ATP-Glutathione complex (MNXM163368) = Enzyme-ATP-Glutathione-Spermidine complex (MNXM163370)
Not balanced or not checked.
Compounds:
- spermidine (MNXM124; chebi:57834), C7H22N3, charge 3, SMILES [NH3+]CCCC[NH2+]CCC[NH3+]
- Enzyme-ATP-Glutathione complex (MNXM163368; sabiorkM:29809)
- Enzyme-ATP-Glutathione-Spermidine complex (MNXM163370; sabiorkM:29806)
EC numbers: 6.3.1.9 (trypanothione synthase)

The same reaction in each source database:
- SABIO-RK 14055: Spermidine + Enzyme-ATP-Glutathione complex = Enzyme-ATP-Glutathione-Spermidine complex
